EC 4.1.1.61: 4-hydroxybenzoate decarboxylase (BRENDA)
Reaction: 4-hydroxybenzoate = phenol + CO2
Class: Lyases > Carbon-carbon lyases > Carboxy-lyases
Synonyms: Decarboxylase, p-hydroxybenzoate, p-Hydroxybenzoate decarboxylase, Phenol carboxylase, HBDC, 4-hydroxybenzoate decarboxylase, 4-hydroxybenzoate DC, vanillate/4-hydroxybenzoate decarboxylase, KpdB
BRENDA pathways: gallate degradation; phenol degradation
KEGG pathways: Aminobenzoate degradation; Benzoate degradation; Microbial metabolism in diverse environments
MetaCyc pathways: gallate degradation III (anaerobic); phenol degradation II (anaerobic)

Protein in Enterobacter cloacae: studied in [Matsui 2006]
Substrates and products in Enterobacter cloacae: 3,4-dihydroxybenzoate -> benzene-1,2-diol + CO2 (activity toward 3,4-dihydroxybenzoate at 5 mM is 2.8% of that toward 4-hydroxybenzoate) [Matsui 2006]; 4-Hydroxybenzoate <=> Phenol + CO2 [Matsui 2006]; benzoate, 2-hydroxybenzoate, 3-hydroxybenzoate, 2,6-dihydroxybenzoate, 2,4,6-trihydroxybenzoate, 3,4,5-trihydroxybenzoate, terephthalate, vanillate, 4-methoxybenzoate, 4-aminobenzoate, and 6-hydroxy-2-naphthoate are inert as substrates [Matsui 2006]; Phenol + CO2 -> 4-Hydroxybenzoate (carboxylation in the presence of 3 M KHCO3 and 20 mM phenol with a molar conversion yield of 19%) [Matsui 2006]
Cofactors in Enterobacter cloacae: the activity of 4-hydroxybenzoate decarboxylase is independent of pyridoxal 5'-phosphate, thiamine diphosphate, and the pyruvoyl group [Matsui 2006]
Metals and ions in Enterobacter cloacae: CaCl2 (2.5 mM, 99% stimulation of activity) [Matsui 2006]; CdCl2 (2.5 mM, 51% stimulation of activity) [Matsui 2006]; MgSO4 (2.5 mM, 125% stimulation of activity) [Matsui 2006]; MnCl2 (2.5 mM, 112% stimulation of activity) [Matsui 2006]; AgNO3, FeCl2, CoCl2, NiCl2, and FeSO4 do not affect activity [Matsui 2006]; ZnCl2 (2.5 mM, 75% stimulation of activity) [Matsui 2006]; ZnSO4 (2.5 mM, 100% stimulation of activity) [Matsui 2006]
Activators (+) in Enterobacter cloacae: 1 mM pyridoxal 5'-phosphate or thiamine diphosphate do not enhance activity [Matsui 2006]
Inhibitors (-) in Enterobacter cloacae: CuCl2 (2.5 mM, 91% loss of activity) [Matsui 2006]; CuSO4 (2.5 mM, 92% loss of activity) [Matsui 2006]; EDTA (2.5 mM, 22% inhibition) [Matsui 2006]; HgCl2 (2.5 mM, 78% loss of activity) [Matsui 2006]; not significantly affected by phenylhydrazine or hydroxylamine [Matsui 2006]
KM in Enterobacter cloacae: 0.596 mM for 4-hydroxybenzoate (in 100 mM potassium phosphate buffer (pH 7.0)) [Matsui 2006]; 6.8 mM for 3,4-dihydroxybenzoate (in 100 mM potassium phosphate buffer (pH 7.0)) [Matsui 2006]; 14.8 mM for phenol (20 mM phenol, 3 MKHCO3, 10 mM dithiothreitol in 100 mM potassium phosphate buffer (pH 7.0)) [Matsui 2006]
Specific activity in Enterobacter cloacae: 13.7 µmol/min/mg (at 30°C, pH 7.0, crude cell extract) [Matsui 2006]; 17.8 µmol/min/mg (at 30°C, pH 7.0, after 1.5fold purification) [Matsui 2006]
Source tissue in Enterobacter cloacae: culture condition:4-hydroxybenzoate-grown cell [Matsui 2006]
Subunits in Enterobacter cloacae: homohexamer (6 * 60000, X-ray crystallography) [Matsui 2006]
Molecular weight in Enterobacter cloacae: 60000 Da (6 * 60000, X-ray crystallography) [Matsui 2006]; 315800 Da (calculated from amino acid sequence) [Matsui 2006]; 372000 Da (gel-filtration HPLC) [Matsui 2006]
pH optimum in Enterobacter cloacae: 6.5 (in potassium phosphate buffer) [Matsui 2006]
pH range in Enterobacter cloacae: 6.5-7.5 [Matsui 2006]
Temperature optimum in Enterobacter cloacae: 30 °C (in potassium phosphate buffer) [Matsui 2006]
Thermal stability in Enterobacter cloacae: 20 °C (when the enzyme is incubated at temperatures up to 20°C for 30 min, activity is barely decreased) [Matsui 2006]; 30-60 °C (treatment at 30, 40, 50, and 60°C causes 32, 43, 96, and 100% losses of the initial activity, respectively) [Matsui 2006]
Purification in Enterobacter cloacae: DEAE-Sephacel column chromatography, phenyl-Sepharose CL-4B column chromatography, and butyl-Toyopearl 650M column chromatography [Matsui 2006]

Protein in Sedimentibacter hydroxybenzoicus: Clostridium hydroxybenzoicum, strain JW/Z-1T [He 1995]; shdB (Q4R101), shdC (Q9S4M7), shdD (Q4R102) [Huang 1999]
Substrates and products in Sedimentibacter hydroxybenzoicus: 3,4-Dihydroxybenzoate -> Catechol + CO2 [He 1995]; 4-Hydroxybenzoate -> Phenol + CO2 [He 1995]; Catechol + CO2 -> 3,4-Dihydroxybenzoate [He 1995]; Phenol + CO2 -> 4-Hydroxybenzoate [He 1995]
Cofactors in Sedimentibacter hydroxybenzoicus: not dependent on biotin, ATP, thiamin or pyridoxal phosphate [Huang 1999]
Metals and ions in Sedimentibacter hydroxybenzoicus: Mn2+ (minor stimulation of carboxylation of 4-hydroxybenzoate) [He 1995]; no metal ions [Huang 1999]
Inhibitors (-) in Sedimentibacter hydroxybenzoicus: 2,3,4-Trihydroxybenzoate [He 1995]; 2,4,6-Trihydroxybenzoate [He 1995]; 2,4-Dihydroxybenzoate [He 1995]; 3,4,5-Trihydroxybenzoate [He 1995]; NH4+ (decreases carboxylation of 3,4-dihydroxybenzoate by about 20%) [He 1995]; Rb+ (decreases carboxylation of 3,4-dihydroxybenzoate by about 20%) [He 1995]; Zn2+ (destroys carboxylation activity towards 4-hydroxybenzoate and 3,4-dihydroxybenzoate) [He 1995]
KM in Sedimentibacter hydroxybenzoicus: 0.4 mM for 4-hydroxybenzoate [He 1995]; 1.2 mM for 3,4-dihydroxybenzoate [He 1995]
kcat in Sedimentibacter hydroxybenzoicus: 18.3 s-1 for 3,4-dihydroxybenzoate [He 1995]; 55 s-1 for 4-hydroxybenzoate [He 1995]
Specific activity in Sedimentibacter hydroxybenzoicus: 8.29 µmol/min/mg [He 1995]
Subunits in Sedimentibacter hydroxybenzoicus: hexamer (6 * 57000, SDS-PAGE) [He 1995]
Molecular weight in Sedimentibacter hydroxybenzoicus: 57000 Da (6 * 57000, SDS-PAGE) [He 1995]; 350000 Da (gradient PAGE, gel filtration) [He 1995]
pH optimum in Sedimentibacter hydroxybenzoicus: 5.6-6.2 [He 1995]
Temperature optimum in Sedimentibacter hydroxybenzoicus: 50 °C [He 1995]
pH stability in Sedimentibacter hydroxybenzoicus: 5.5-7.3 (stable for 2 h) [He 1995]; 6 (11-40°C, stable for more than 24 h) [He 1995]
Thermal stability in Sedimentibacter hydroxybenzoicus: 11-40 °C (pH 6.0, stable for more than 24 h) [He 1995]; 50 °C (half-life: 12 h) [He 1995]; 56 °C (half-life: 15 min) [He 1995]
Stability in Sedimentibacter hydroxybenzoicus: oxygen-sensitive [Huang 1999]
Oxidation stability in Sedimentibacter hydroxybenzoicus: oxygen-sensitive, 50% loss of activity when exposed to air at 5°C for 2 h [He 1995]

Protein in Desulfovibrio sp.: in an anaerobic consortium with Methanospirillum hungatei, one phenol carboxylase activity and two 4-hydroxybenzoate decarboxylase activities with distinct properties [Gallert 1992]
Substrates and products in Desulfovibrio sp.: 3,4,5-Trihydroxybenzoate -> Pyrogallol + CO2 [Gallert 1992]; 3,5-Dihydroxybenzoate -> 1,3-Dihydroxybenzene + CO2 [Gallert 1992]; 3,5-Dimethoxy-4-hydroxybenzoate -> 1,3-Dimethoxy-2-hydroxybenzene + CO2 [Gallert 1992]; 3-Chloro-4-hydroxybenzoate -> 1-Chloro-2-hydroxybenzene + CO2 [Gallert 1992]; 4-Hydroxybenzoate -> Phenol + CO2 [Gallert 1992]
Metals and ions in Desulfovibrio sp.: K+ (phenol carboxylase activity and the two 4-hydroxybenzoate decarboxylase activities are strictly dependent on) [Gallert 1992]; Mn2+ (restores activity of the decarboxylase with pH-optimum 6.4 and of the carboxylase after EDTA treatment, no effect in decarboxylase with pH-optimum 7.8) [Gallert 1992]; Na+ (stimulates activity of the enzyme form with pH-optimum pH 7.8) [Gallert 1992]; NH4+ (stimulates activity of the enzyme form with pH-optimum pH 7.8) [Gallert 1992]; Rb+ (can replace K+ in the phenol carboxylase and partially in both decarboxylases) [Gallert 1992]; Zn2+ (compensates the loss of activity by EDTA) [Gallert 1992]
Inhibitors (-) in Desulfovibrio sp.: 2,3,4-Trihydroxybenzoate (complete inhibition of carboxylation of phenol) [Gallert 1992]; 2,4,6-Trihydroxybenzoate (complete inhibition of carboxylation of phenol) [Gallert 1992]; 2,4-Dihydroxybenzoate [Gallert 1992]; 3,4,5-Trihydroxybenzoate (slight inhibition of carboxylation of phenol) [Gallert 1992]; 3-Chloro-4-hydroxybenzoate [Gallert 1992]; Co2+ [Gallert 1992]; EDTA [Gallert 1992]; m-Hydroxybenzoylhydrazine dichloride [Gallert 1992]; Sodium dithionite [Gallert 1992]
KM in Desulfovibrio sp.: 0.004 mM for 4-hydroxybenzoate (carboxylase with pH-optimum 7.8) [Gallert 1992]; 0.02 mM for 4-hydroxybenzoate (carboxylase with pH-optimum 6.4) [Gallert 1992]; 0.125 mM for phenol [Gallert 1992]
Localisation in Desulfovibrio sp.: membrane (loosely associated) [Gallert 1992]
pH optimum in Desulfovibrio sp.: 6.4 [Gallert 1992]; 6.5 (phenol carboxylation) [Gallert 1992]; 7.8 [Gallert 1992]
Temperature optimum in Desulfovibrio sp.: 37 °C (enzyme with pH-optimum of pH 7.8) [Gallert 1992]; 41 °C (enzyme with pH-optimum of pH 6.4) [Gallert 1992]
Storage in Desulfovibrio sp.: -20°C, gas atmosphere N2/H2, 95%:5%, in potassium phosphate buffer, pH 7.8, stable for months [Gallert 1992]

Protein in Methanospirillum hungatei: in an anaerobic consortium with Desulfovibrio sp., one phenol decarboxylase activity and two 4-hydroxybenzoate decarboxylase activities with distinct properties [Gallert 1992]
Substrates and products in Methanospirillum hungatei: 3,4,5-Trihydroxybenzoate -> Pyrogallol + CO2 [Gallert 1992]; 3,5-Dihydroxybenzoate -> 1,3-Dihydroxybenzene + CO2 [Gallert 1992]; 3,5-Dimethoxy-4-hydroxybenzoate -> 1,3-Dimethoxy-2-hydroxybenzene + CO2 [Gallert 1992]; 3-Chloro-4-hydroxybenzoate -> 1-Chloro-2-hydroxybenzene + CO2 [Gallert 1992]; 4-Hydroxybenzoate -> Phenol + CO2 [Gallert 1992]
Metals and ions in Methanospirillum hungatei: K+ (phenol carboxylase activity and the two 4-hydroxybenzoate decarboxylase activities are strictly dependent on) [Gallert 1992]; Mn2+ (restores activity of the decarboxylase with pH-optimum 6.4 and of the carboxylase after EDTA treatment, no effect in decarboxylase with pH-optimum 7.8) [Gallert 1992]; Na+ (stimulates activity of the enzyme form with pH-optimum pH 7.8) [Gallert 1992]; NH4+ (stimulates activity of the enzyme form with pH-optimum pH 7.8) [Gallert 1992]; Rb+ (can replace K+ in the phenol carboxylase and partially in both decarboxylases) [Gallert 1992]; Zn2+ (compensates the loss of activity by EDTA) [Gallert 1992]
Inhibitors (-) in Methanospirillum hungatei: 2,3,4-Trihydroxybenzoate (complete inhibition of carboxylation of phenol) [Gallert 1992]; 2,4,6-Trihydroxybenzoate (complete inhibition of carboxylation of phenol) [Gallert 1992]; 2,4-Dihydroxybenzoate [Gallert 1992]; 3,4,5-Trihydroxybenzoate (slight inhibition of carboxylation of phenol) [Gallert 1992]; 3-Chloro-4-hydroxybenzoate [Gallert 1992]; Co2+ [Gallert 1992]; EDTA [Gallert 1992]; m-Hydroxybenzoylhydrazine dichloride [Gallert 1992]; Sodium dithionite [Gallert 1992]
KM in Methanospirillum hungatei: 0.004 mM for 4-hydroxybenzoate (carboxylase with pH-optimum 7.8) [Gallert 1992]; 0.02 mM for 4-hydroxybenzoate (carboxylase with pH-optimum 6.4) [Gallert 1992]; 0.125 mM for phenol [Gallert 1992]
Localisation in Methanospirillum hungatei: membrane (loosely associated) [Gallert 1992]
pH optimum in Methanospirillum hungatei: 6.4 [Gallert 1992]; 6.5 (phenol carboxylation) [Gallert 1992]; 7.8 [Gallert 1992]
Temperature optimum in Methanospirillum hungatei: 37 °C (enzyme with pH-optimum of pH 7.8) [Gallert 1992]; 41 °C (enzyme with pH-optimum of pH 6.4) [Gallert 1992]
Storage in Methanospirillum hungatei: -20°C, gas atmosphere N2/H2, 95%:5%, in potassium phosphate buffer, pH 7.8, stable for months [Gallert 1992]

Protein in Pseudomonas sp.: studied in [Lack 1992, Lack 1991]
Reaction and mechanism in Pseudomonas sp.: 4-hydroxybenzoate = phenol + CO2 (biological Kolbe-Schmitt carboxylation. The formation of an enzyme-bound phenolate anion from the activated phenolic compound is the rate-determining step in the carboxylation reaction) [Lack 1992]
Natural substrates and products in Pseudomonas sp.: induced after anaerobic growth on phenol [Lack 1992]; Phenol + CO2 -> ? (first step in the anaerobic metabolism of phenol) [Lack 1992]
Substrates and products in Pseudomonas sp.: 4-Hydroxybenzoate -> Phenol + CO2 [Lack 1992, Lack 1991]; Phenol + CO2 -> 4-Hydroxybenzoate [Lack 1992]; Phenylphosphate + CO2 -> 4-Hydroxybenzoate + phosphate [Lack 1992, Lack 1991]; catalyzes a CO2:4-hydroxybenzoate isotope exchange reaction [Lack 1991]
Metals and ions in Pseudomonas sp.: K+ (not required for phenylphosphate decarboxylase activity) [Lack 1992]; Mn2+ (required for phenylphosphate decarboxylase activity) [Lack 1992]; Co2+ (can replace to some extent for Mn2+ in the CO2:4-hydroxybenzoate isotope exchange reaction) [Lack 1991]; Fe2+ (can replace to some extent for Mn2+ in the CO2:4-hydroxybenzoate isotope exchange reaction) [Lack 1991]; K+ (required for CO2:4-hydroxybenzoate isotope exchange reaction) [Lack 1991]; Mg2+ (can replace to some extent for Mn2+ in the CO2:4-hydroxybenzoate isotope exchange reaction) [Lack 1991]; Mn2+ (required for CO2:4-hydroxybenzoate isotope exchange reaction) [Lack 1991]; Rb+ (can replace to some extent for K+ in the CO2:4-hydroxybenzoate isotope exchange reaction) [Lack 1991]
KM in Pseudomonas sp.: 0.2 mM for Phenylphosphate (CO2:4-hydroxybenzoate isotope exchange reaction) [Lack 1992, Lack 1991]; 0.67 mM for 4-hydroxybenzoate [Lack 1992]; 1.5 mM for CO2 (dissolved) [Lack 1992]; 1 mM for CO2 (dissolved, CO2:4-hydroxybenzoate isotope exchange reaction) [Lack 1991]
Specific activity in Pseudomonas sp.: 0.012 µmol/min/mg (phenylphosphate carboxylation) [Lack 1992]
Molecular weight in Pseudomonas sp.: 280000 Da (gel filtration) [Lack 1992]
pH optimum in Pseudomonas sp.: 6.5 (phenylphosphate carboxylation) [Lack 1992]
Oxidation stability in Pseudomonas sp.: half-life in air-saturated solution: less than 1 min [Lack 1992]

Protein in Bacillus subtilis: bsdD (C0H3U9) (ATCC 6051) [Lupa 2008]
Substrates and products in Bacillus subtilis: 3-methoxy-4-hydroxybenzoate -> 2-methoxyphenol + CO2 (vanillate; product: guaiacol) [Lupa 2008]; 4-Hydroxybenzoate -> Phenol + CO2 [Lupa 2008]; no reaction with: 3-hydroxybenzoate, 2,3-dihydroxybenzoate, 2,4-dihydroxybenzoate, 2,5-dihydroxybenzoate, 2,6-dihydroxybenzoate, and 3,4-dihydroxybenzoate, 2,3,4-trihydroxybenzoate and 3,4,5-trihydroxybenzoate, 3,5-dihydroxy-2-naphthalene dicarboxylate, 2,8-dihydroxynaphthoate, 5-hydroxyisophthalate, 1-hydroxy-2-naphthoate, 2-hydroxy-1-naphthoate, 3-hydroxy-2-naphthoate, 6-hydroxynicotinate, 2-hydroxypyridine-3-carboxylate, 3-hydroxypyridine-2-carboxylate [Lupa 2008]
KM in Bacillus subtilis: 4-hydroxybenzoate as substrate Km = 1 mmol/l [Lupa 2008]; vanillate as substrate Km = 4 mmol/l [Lupa 2008]
Specific activity in Bacillus subtilis: 2.5 µmol/min/mg (uninduced, 4-hydroxybenzoate as substrate) [Lupa 2008]; 6 µmol/min/mg (3-methoxy-4-hydroxybenzoate-induced, 4-hydroxybenzoate as substrate) [Lupa 2008]; 11 µmol/min/mg (BsdCD, genes encoding the BsdCD are heterologously expressed in Escherichia coli from the plasmid pTrcHisC, 3-methoxy-4-hydroxybenzoate as substrate) [Lupa 2008]; 14 µmol/min/mg (BsdCD, genes encoding the BsdCD are heterologously expressed in Escherichia coli from the plasmid pTrcHisC, 4-hydroxybenzoate as substrate) [Lupa 2008]; 15 µmol/min/mg (uninduced, 3-methoxy-4-hydroxybenzoate as substrate) [Lupa 2008]; 16 µmol/min/mg (BsdBCD, genes encoding the BsdBCD are expressed in Escherichia coli from the plasmid pUC18, 3-methoxy-4-hydroxybenzoate as substrate) [Lupa 2008]; 23 µmol/min/mg (BsdBCD, genes encoding the BsdBCD are expressed in Escherichia coli from the plasmid pUC18, 4-hydroxybenzoate as substrate) [Lupa 2008]; 25 µmol/min/mg (3-methoxy-4-hydroxybenzoate-induced, 3-methoxy-4-hydroxybenzoate as substrate) [Lupa 2008]; 30 µmol/min/mg (4-hydroxybenzoate-induced, 3-methoxy-4-hydroxybenzoate as substrate) [Lupa 2008]; 31 µmol/min/mg (4-hydroxybenzoate-induced, 4-hydroxybenzoate as substrate) [Lupa 2008]
Molecular weight in Bacillus subtilis: 8569 Da (bsdD, calculated) [Lupa 2008]
pH optimum in Bacillus subtilis: 7 (assay at) [Lupa 2008]
Temperature optimum in Bacillus subtilis: 45 °C (assay at) [Lupa 2008]
Cloning in Bacillus subtilis: expressed in Escherichia coli [Lupa 2008]
Names used in Bacillus subtilis: 4-hydroxybenzoate DC [Lupa 2008]; 4-hydroxybenzoate decarboxylase [Lupa 2008]; vanillate/4-hydroxybenzoate decarboxylase [Lupa 2008]

Protein in Chlamydia pneumoniae: studied in [Liu 2007]
Substrates and products in Chlamydia pneumoniae: 4-Hydroxybenzoate <=> Phenol + CO2 [Liu 2007]; Phenol + CO2 <=> 4-Hydroxybenzoate (weak reaction) [Liu 2007]
Metals and ions in Chlamydia pneumoniae: Ca2+ (1 mM, 1.44fold stimulation of activity) [Liu 2007]; Fe2+ (1 mM, 2.52fold stimulation of activity) [Liu 2007]; Mg2+ (1 mM, 2.99fold stimulation of activity) [Liu 2007]; Mn2+ (1 mM, 2.43fold stimulation of activity) [Liu 2007]; not stimulated by Cu2+ or Zn2+ [Liu 2007]
KM in Chlamydia pneumoniae: 0.21 mM for 4-hydroxybenzoate (in 20 mM Tris-HCl (pH 7.5) containing 1 mM Mg2+, at 30°C) [Liu 2007]
Specific activity in Chlamydia pneumoniae: 0.00025 µmol/min/mg (crude cell extract, at 30°C) [Liu 2007]; 0.00506 µmol/min/mg (after purification, at 30°C) [Liu 2007]
Molecular weight in Chlamydia pneumoniae: 64000 Da (SDS-PAGE) [Liu 2007]
pH optimum in Chlamydia pneumoniae: 7.5 [Liu 2007]
Temperature optimum in Chlamydia pneumoniae: 30 °C [Liu 2007]
Thermal stability in Chlamydia pneumoniae: 40-50 °C (loses more than 50% decarboxylase activity at 40°C for 5 min, and less than 25% enzyme activity remains after incubation at 50°C for 5 min) [Liu 2007]
Cloning in Chlamydia pneumoniae: expressed in Escherichia coli strain BL21 (DE3) [Liu 2007]
Purification in Chlamydia pneumoniae: under anaerobic conditions (oxygen-free N2) at 4°C by affinity chromatography [Liu 2007]
Names used in Chlamydia pneumoniae: HBDC [Liu 2007]

Protein in uncultured bacterium: Clostridium-like strain 6 [Li 2000]
Substrates and products in uncultured bacterium: 3,4-dihydroxybenzoate -> benzene-1,2-diol + CO2 (slow reaction) [Li 2000]; 4-Hydroxybenzoate -> Phenol + CO2 [Li 2000]; no substrates are 2-hydroxybenzoate, 3-hydroxybenzoate, 2,3-dihydroxybenzoate, 2,4-dihydroxybenzoate, 2,5-dihydroxybenzoate, 2,3,4-trihydroxybenzoate, 3,4,5-trihydroxybenzoate [Li 2000]
Activators (+) in uncultured bacterium: no stimulation by ATP up to 5 mM or phenylphosphate [Li 2000]
Inhibitors (-) in uncultured bacterium: EDTA (47% inhibition at 5 mM, Mg2+, Mn2+, Zn2+ or Ca2+ protect, Fe2+ does not) [Li 2000]
KM in uncultured bacterium: 5.4 mM for 4-hydroxybenzoate (pH 6.0, 37°C) [Li 2000]
Specific activity in uncultured bacterium: 766 µmol/min/mg [Li 2000]
pH optimum in uncultured bacterium: 5-6.5 (broad) [Li 2000]
pI in uncultured bacterium: 5.6-5.9 (isoeolctric focusing) [Li 2000]
Stability in uncultured bacterium: oxygen sensitive, loss of 50% of activity after 1 h in presence of air at 4°C compared to no activity lost after 7 days under anaerobic conditions at 4°C [Li 2000]

Protein in Pseudomonas sp. K172: studied in [Lack 1992, Lack 1991]
Natural substrates and products in Pseudomonas sp. K172: induced after anaerobic growth on phenol [Lack 1992]; Phenol + CO2 -> ? (first step in the anaerobic metabolism of phenol) [Lack 1992]
Substrates and products in Pseudomonas sp. K172: 4-Hydroxybenzoate -> Phenol + CO2 [Lack 1992, Lack 1991]; Phenol + CO2 -> 4-Hydroxybenzoate [Lack 1992]; Phenylphosphate + CO2 -> 4-Hydroxybenzoate + phosphate [Lack 1992, Lack 1991]; catalyzes a CO2:4-hydroxybenzoate isotope exchange reaction [Lack 1991]

Protein in Klebsiella aerogenes: Aerobacter aerogenes [Grant 1969]
Natural substrates and products in Klebsiella aerogenes: induced by 4-hydroxybenzoate [Grant 1969]
Substrates and products in Klebsiella aerogenes: 4-Hydroxybenzoate -> Phenol + CO2 [Grant 1969]
KM in Klebsiella aerogenes: 4 mM for 4-hydroxybenzoate [Grant 1969]
Source tissue in Klebsiella aerogenes: culture condition:4-hydroxybenzoate-grown cell (induced in growing and resting cells by 4-hydroxybenzoate) [Grant 1969]
pH optimum in Klebsiella aerogenes: 6 [Grant 1969]

Protein in Enterobacter cloacae P240: studied in [Matsui 2006]
Substrates and products in Enterobacter cloacae P240: 3,4-dihydroxybenzoate -> benzene-1,2-diol + CO2 (activity toward 3,4-dihydroxybenzoate at 5 mM is 2.8% of that toward 4-hydroxybenzoate) [Matsui 2006]; 4-Hydroxybenzoate <=> Phenol + CO2 [Matsui 2006]; benzoate, 2-hydroxybenzoate, 3-hydroxybenzoate, 2,6-dihydroxybenzoate, 2,4,6-trihydroxybenzoate, 3,4,5-trihydroxybenzoate, terephthalate, vanillate, 4-methoxybenzoate, 4-aminobenzoate, and 6-hydroxy-2-naphthoate are inert as substrates [Matsui 2006]; Phenol + CO2 -> 4-Hydroxybenzoate (carboxylation in the presence of 3 M KHCO3 and 20 mM phenol with a molar conversion yield of 19%) [Matsui 2006]

Protein in Thauera aromatica: studied in [Aresta 2002]
Reaction and mechanism in Thauera aromatica: 4-hydroxybenzoate = phenol + CO2 (mechanism) [Aresta 2002]
Stability in Thauera aromatica: extremely sensitive to oxygen, in contact with air, loss of activity within a few hours [Aresta 2002]
Application in Thauera aromatica: biotechnology (use of enzyme for conversion of phenol into 4-hydroxybenzoic acid) [Aresta 2002]

Protein in Chlamydia pneumoniae AR39: studied in [Liu 2007]
Substrates and products in Chlamydia pneumoniae AR39: 4-Hydroxybenzoate <=> Phenol + CO2 [Liu 2007]; Phenol + CO2 <=> 4-Hydroxybenzoate (weak reaction) [Liu 2007]

Protein in Klebsiella pneumoniae: X5I148 (B-subunit) [Sonoki 2014]
Application in Klebsiella pneumoniae: synthesis (increase in protocatechuate decarboxylase activity in Escherichia coli through enhanced expression of both protocatechuate decarboxylase AroYand kpdB encoding the B-subunit of 4-hydroxybenzoate decarboxylase. This permits expression of protocatechuate decarboxylase activity at a level approximately 14fold greater than the strain with aroY only. The expression level of AroY increases, apparently as a function of the coexpression of AroY and KpdB) [Sonoki 2014]
Names used in Klebsiella pneumoniae: KpdB [Sonoki 2014]

Protein in Moorella thermoacetica: studied in [Hsu 1990]
Substrates and products in Moorella thermoacetica: 4-Hydroxybenzoate -> Phenol + CO2 [Hsu 1990]

Protein in Escherichia coli: AFH12530 i.e. subunit YclB, AFH12529 i.e. subunit YclC, AFH12528 i.e. subunit YclD [Miao 2015]
Application in Escherichia coli: synthesis (construction of a phenol synthetic pathway in Escherichia coli via overexpression of 3-deoxy-D-arabino-heptulosonate-7-phosphate synthase and chorismate pyruvate lyase. Phenol titer increases 147-fold after modulating the 3-deoxy-D-arabino-heptulosonate-7-phosphate synthase, chorismate pyruvate lyase, and 4-hydroxybenzoate decarboxylase genes in the chromosome. Tributyrin and dibutyl phthalate are the best two solvents for improving phenol production) [Miao 2015]

Protein in Escherichia coli ATCC 9637: AFH12530 i.e. subunit YclB, AFH12529 i.e. subunit YclC, AFH12528 i.e. subunit YclD [Miao 2015]

Protein in Klebsiella pneumoniae NBRC14940: X5I148 (B-subunit) [Sonoki 2014]

References:
[Grant 1969] Grant, D.J.W.; Patel, J.C. The non-oxidative decarboxylation of p-hydroxybenzoic acid, gentisic acid, protocatechuic acid and gallic acid by Klebsiella aerogenes (Aerobacter aerogenes) (1969), Antonie van Leeuwenhoek, 35, 325-343.
[He 1995] He, Z.; Wiegel, J. Purification and characterization of an oxygen-sensitive reversible 4-hydroxybenzoate decarboxylase from Clostridium hydroxybenzoicum (1995), Eur. J. Biochem., 229, 77-82.
[Gallert 1992] Gallert, C.; Winter, J. Comparison of 4-hydroxybenzoate decarboxylase, and phenol carboxylase activities in cell-free extracts of a defined 4-hydroxybenzoate and phenol-degrading anaerobic consortium (1992), Appl. Microbiol. Biotechnol., 37, 119-124.
[Lack 1992] Lack, A.; Fuchs, G. Carboxylation of phenylphosphate by phenol carboxylase, an enzyme system of anaerobic phenol metabolism (1992), J. Bacteriol., 174, 3629-3636.
[Hsu 1990] Hsu, T.; Lux, M.F.; Drake, H.L. Expression of an aromatic-dependent decarboxylase which provides growth-essential CO2 equivalents for the acetogenic (wood) pathway of Clostridium thermoaceticum (1990), J. Bacteriol., 172, 5901-5907.
[Lack 1991] Lack, A.; Tommasi, I.; Aresta, M.; Fuchs, G. Catalytic properties of phenol carboxylase. In vitro study of CO2:4hydroxybenzoate isotope exchange reaction (1991), Eur. J. Biochem., 197, 473-479.
[Li 2000] Li, T.; Juteau, P.; Beaudet, R.; Lepine, F.; Villemur, R.; Bisaillon, J.G. Purification and characterization of a 4-hydroxybenzoate decarboxylase from an anaerobic coculture (2000), Can. J. Microbiol., 46, 856-859.
[Huang 1999] Huang, J.; He, Z.; Wiegel, J. Cloning, characterization, and expression of a novel gene encoding a reversible 4-hydroxybenzoate decarboxylase from Clostridium hydroxybenzoicum (1999), J. Bacteriol., 181, 5119-5122.
[Aresta 2002] Aresta, M.; Dibenedetto, A. Development of environmentally friendly syntheses: use of enzymes and biomimetic systems for the direct carboxylation of organic substrates (2002), J. Biotechnol., 90, 113-128.
[Matsui 2006] Matsui, T.; Yoshida, T.; Hayashi, T.; Nagasawa, T. Purification, characterization, and gene cloning of 4-hydroxybenzoate decarboxylase of Enterobacter cloacae P240 (2006), Arch. Microbiol., 186, 21-29.
[Liu 2007] Liu, J.; Zhang, X.; Zhou, S.; Tao, P.; Liu, J. Purification and characterization of a 4-hydroxybenzoate decarboxylase from Chlamydophila pneumoniae AR39 (2007), Curr. Microbiol., 54, 102-107.
[Lupa 2008] Lupa, B.; Lyon, D.; Shaw, L.N.; Sieprawska-Lupa, M.; Wiegel, J. Properties of the reversible nonoxidative vanillate/4-hydroxybenzoate decarboxylase from Bacillus subtilis (2008), Can. J. Microbiol., 54, 75-81.
[Miao 2015] Miao, L.; Li, Q.; Diao, A.; Zhang, X.; Ma, Y. Construction of a novel phenol synthetic pathway in Escherichia coli through 4-hydroxybenzoate decarboxylation (2015), Appl. Microbiol. Biotechnol., 99, 5163-5173 .
[Sonoki 2014] Sonoki, T.; Morooka, M.; Sakamoto, K.; Otsuka, Y.; Nakamura, M.; Jellison, J.; Goodell, B. Enhancement of protocatechuate decarboxylase activity for the effective production of muconate from lignin-related aromatic compounds (2014), J. Biotechnol., 192, 71-77 .